Organism: Mus musculus
Source: PhosphoSitePlus regulatory sites

Modified sites with a known effect (1):
- S1328 phosphorylation: SLGASTSsPRSGPGK | function: protein degradation; molecular association, regulation | protein binding: PLK2 (induced) | PMID 18498738

Protein: Sipa1l1 (signal-induced proliferation-associated 1 like 1)
Protein type: GAP; GAP, Ras
UniProt: Q8C0T5
